DDMS
Oryctolagus cuniculus, Comparative Toxicogenomics Database, MeSH C117975

DDMS results in increased activity of protein:
- PLD1 (PMID 15964316)
